CellML model, repository CardiacModelling/Gamma_0: Alternans and spiral breakup in a human ventricular tissue model

Publication: PMID 16565318

This is the EPICARDIAL CELL VARIANT of the model. This model was created by Penny Noble of Oxford University and is known to read in COR and PCEnv. A stimulus protocol has been added that allows the model to simulate multiple action potentials at 1Hz.
ABSTRACT: Ventricular fibrillation (VF) is one of the main causes of death in the Western world. According to one hypothesis, the chaotic excitation dynamics during VF are the result of dynamical instabilities in action potential duration (APD) the occurrence of which requires that the slope of the APD restitution curve exceeds 1. Other factors such as electrotonic coupling and cardiac memory also determine whether these instabilities can develop. In this paper we study the conditions for alternans and spiral breakup in human cardiac tissue. Therefore, we develop a new version of our human ventricular cell model, which is based on recent experimental measurements of human APD restitution and includes a more extensive description of intracellular calcium dynamics. We apply this model to study the conditions for electrical instability in single cells, for reentrant waves in a ring of cells, and for reentry in two-dimensional sheets of ventricular tissue. We show that an important determinant for the onset of instability is the recovery dynamics of the fast sodium current. Slower sodium current recovery leads to longer periods of spiral wave rotation and more gradual conduction velocity restitution, both of which suppress restitution-mediated instability. As a result, maximum restitution slopes considerably exceeding 1 (up to 1.5) may be necessary for electrical instability to occur. Although slopes necessary for the onset of instabilities found in our study exceed 1, they are within the range of experimentally measured slopes. Therefore, we conclude that steep APD restitution-mediated instability is a potential mechanism for VF in the human heart.
The original paper reference is cited below:
Alternans and spiral breakup in a human ventricular tissue model, K.H.W.J. ten Tusscher, A.V. Panfilov, Sep 2006, American Journal of Physiology, Heart and Circulatory Physiology, 291 3, H1088-1100. PubMed ID: 16565318

Component membrane
  values: C0 = -15.524 millimolar, R = 8.31447 joule per mole kelvin, T = 310 kelvin, F = 96.4853 coulomb per millimole, Cm = 0.000185 microF, V_c = 0.016404 nanolitre, stim_start = 10 millisecond, stim_period = 1000 millisecond, stim_duration = 1 millisecond, stim_amplitude = -52 picoA per picoF
  i_Stim = {stim_amplitude if time - floor(time / stim_period) * stim_period >= stim_start and time - floor(time / stim_period) * stim_period <= stim_start + stim_duration; otherwise 0}
  V = F / Cm * V_c * (K_i + Na_i + 2 * Ca_i_tot + 2 * V_sr / V_c * Ca_SR_tot + 2 * V_ss / V_c * Ca_ss_tot - K_o - Ca_o - Na_o - C0)
Component reversal_potentials
  values: P_kna = 0.03
  E_Na = R * T / F * ln(Na_o / Na_i)
  E_K = R * T / F * ln(K_o / K_i)
  E_Ks = R * T / F * ln((K_o + P_kna * Na_o) / (K_i + P_kna * Na_i))
  E_Ca = 0.5 * R * T / F * ln(Ca_o / Ca_i)
Component inward_rectifier_potassium_current
  values: g_K1 = 5.405 nanoS per picoF
  alpha_K1 = 0.1 / (1 + exp(0.06 * (V - E_K - 200)))
  beta_K1 = (3 * exp(0.0002 * (V - E_K + 100)) + exp(0.1 * (V - E_K - 10))) / (1 + exp((-0.5) * (V - E_K)))
  xK1_inf = alpha_K1 / (alpha_K1 + beta_K1)
  i_K1 = g_K1 * xK1_inf * sqrt(K_o / 5.4) * (V - E_K)
Component rapid_time_dependent_potassium_current
  values: g_Kr = 0.153 nanoS per picoF
  i_Kr = g_Kr * sqrt(K_o / 5.4) * Xr1 * Xr2 * (V - E_K)
Component rapid_time_dependent_potassium_current_Xr1_gate
  values: Xr1 = 0.00621
  xr1_inf = 1 / (1 + exp((-26 - V) / 7))
  alpha_xr1 = 450 / (1 + exp((-45 - V) / 10))
  beta_xr1 = 6 / (1 + exp((V + 30) / 11.5))
  tau_xr1 = 1 * alpha_xr1 * beta_xr1
  d(Xr1)/dtime = (xr1_inf - Xr1) / tau_xr1
Component rapid_time_dependent_potassium_current_Xr2_gate
  values: Xr2 = 0.4712
  xr2_inf = 1 / (1 + exp((V + 88) / 24))
  alpha_xr2 = 3 / (1 + exp((-60 - V) / 20))
  beta_xr2 = 1.12 / (1 + exp((V - 60) / 20))
  tau_xr2 = 1 * alpha_xr2 * beta_xr2
  d(Xr2)/dtime = (xr2_inf - Xr2) / tau_xr2
Component slow_time_dependent_potassium_current
  values: g_Ks = 0.392 nanoS per picoF
  i_Ks = g_Ks * Xs^2 * (V - E_Ks)
Component slow_time_dependent_potassium_current_Xs_gate
  values: Xs = 0.0095
  xs_inf = 1 / (1 + exp((-5 - V) / 14))
  alpha_xs = 1400 / sqrt(1 + exp((5 - V) / 6))
  beta_xs = 1 / (1 + exp((V - 35) / 15))
  tau_xs = 1 * alpha_xs * beta_xs + 80
  d(Xs)/dtime = (xs_inf - Xs) / tau_xs
Component fast_sodium_current
  values: g_Na = 14.838 nanoS per picoF
  i_Na = g_Na * m^3 * h * j * (V - E_Na)
Component fast_sodium_current_m_gate
  values: m = 0.00172
  m_inf = 1 / (1 + exp((-56.86 - V) / 9.03))^2
  alpha_m = 1 / (1 + exp((-60 - V) / 5))
  beta_m = 0.1 / (1 + exp((V + 35) / 5)) + 0.1 / (1 + exp((V - 50) / 200))
  tau_m = 1 * alpha_m * beta_m
  d(m)/dtime = (m_inf - m) / tau_m
Component fast_sodium_current_h_gate
  values: h = 0.7444
  h_inf = 1 / (1 + exp((V + 71.55) / 7.43))^2
  alpha_h = {0.057 * exp((-(V + 80)) / 6.8) if V < -40; otherwise 0}
  beta_h = {2.7 * exp(0.079 * V) + 310000 * exp(0.3485 * V) if V < -40; otherwise 0.77 / (0.13 * (1 + exp((V + 10.66) / (-11.1))))}
  tau_h = 1 / (alpha_h + beta_h)
  d(h)/dtime = (h_inf - h) / tau_h
Component fast_sodium_current_j_gate
  values: j = 0.7045
  j_inf = 1 / (1 + exp((V + 71.55) / 7.43))^2
  alpha_j = {((-25428) * exp(0.2444 * V) - 6.948e-06 * exp((-0.04391) * V)) * (V + 37.78) / 1 / (1 + exp(0.311 * (V + 79.23))) if V < -40; otherwise 0}
  beta_j = {0.02424 * exp((-0.01052) * V) / (1 + exp((-0.1378) * (V + 40.14))) if V < -40; otherwise 0.6 * exp(0.057 * V) / (1 + exp((-0.1) * (V + 32)))}
  tau_j = 1 / (alpha_j + beta_j)
  d(j)/dtime = (j_inf - j) / tau_j
Component sodium_background_current
  values: g_bna = 0.00029 nanoS per picoF
  i_b_Na = g_bna * (V - E_Na)
Component L_type_Ca_current
  values: g_CaL = 0.0398 litre per farad second
  i_CaL = g_CaL * d * f * f2 * fCass * 4 * (V - 15) * F^2 / (R * T) * (0.25 * Ca_ss * exp(2 * (V - 15) * F / (R * T)) - Ca_o) / (exp(2 * (V - 15) * F / (R * T)) - 1)
Component L_type_Ca_current_d_gate
  values: d = 3.373e-05
  d_inf = 1 / (1 + exp((-8 - V) / 7.5))
  alpha_d = 1.4 / (1 + exp((-35 - V) / 13)) + 0.25
  beta_d = 1.4 / (1 + exp((V + 5) / 5))
  gamma_d = 1 / (1 + exp((50 - V) / 20))
  tau_d = 1 * alpha_d * beta_d + gamma_d
  d(d)/dtime = (d_inf - d) / tau_d
Component L_type_Ca_current_f_gate
  values: f = 0.7888
  f_inf = 1 / (1 + exp((V + 20) / 7))
  tau_f = 1102.5 * exp((-(V + 27)^2) / 225) + 200 / (1 + exp((13 - V) / 10)) + 180 / (1 + exp((V + 30) / 10)) + 20
  d(f)/dtime = (f_inf - f) / tau_f
Component L_type_Ca_current_f2_gate
  values: f2 = 0.9755
  f2_inf = 0.67 / (1 + exp((V + 35) / 7)) + 0.33
  tau_f2 = 562 * exp((-(V + 27)^2) / 240) + 31 / (1 + exp((25 - V) / 10)) + 80 / (1 + exp((V + 30) / 10))
  d(f2)/dtime = (f2_inf - f2) / tau_f2
Component L_type_Ca_current_fCass_gate
  values: fCass = 0.9953
  fCass_inf = 0.6 / (1 + (Ca_ss / 0.05)^2) + 0.4
  tau_fCass = 80 / (1 + (Ca_ss / 0.05)^2) + 2
  d(fCass)/dtime = (fCass_inf - fCass) / tau_fCass
Component calcium_background_current
  values: g_bca = 0.000592 nanoS per picoF
  i_b_Ca = g_bca * (V - E_Ca)
Component transient_outward_current
  values: g_to = 0.294 nanoS per picoF
  i_to = g_to * r * s * (V - E_K)
Component transient_outward_current_s_gate
  values: s = 0.999998
  s_inf = 1 / (1 + exp((V + 20) / 5))
  tau_s = 85 * exp((-(V + 45)^2) / 320) + 5 / (1 + exp((V - 20) / 5)) + 3
  d(s)/dtime = (s_inf - s) / tau_s
Component transient_outward_current_r_gate
  values: r = 2.42e-08
  r_inf = 1 / (1 + exp((20 - V) / 6))
  tau_r = 9.5 * exp((-(V + 40)^2) / 1800) + 0.8
  d(r)/dtime = (r_inf - r) / tau_r
Component sodium_potassium_pump_current
  values: P_NaK = 2.724 picoA per picoF, K_mk = 1 millimolar, K_mNa = 40 millimolar
  i_NaK = P_NaK * K_o / (K_o + K_mk) * Na_i / (Na_i + K_mNa) / (1 + 0.1245 * exp((-0.1) * V * F / (R * T)) + 0.0353 * exp((-V) * F / (R * T)))
Component sodium_calcium_exchanger_current
  values: K_NaCa = 1000 picoA per picoF, K_sat = 0.1, alpha = 2.5, gamma = 0.35, Km_Ca = 1.38 millimolar, Km_Nai = 87.5 millimolar
  i_NaCa = K_NaCa * (exp(gamma * V * F / (R * T)) * Na_i^3 * Ca_o - exp((gamma - 1) * V * F / (R * T)) * Na_o^3 * Ca_i * alpha) / ((Km_Nai^3 + Na_o^3) * (Km_Ca + Ca_o) * (1 + K_sat * exp((gamma - 1) * V * F / (R * T))))
Component calcium_pump_current
  values: g_pCa = 0.1238 picoA per picoF, K_pCa = 0.0005 millimolar
  i_p_Ca = g_pCa * Ca_i / (Ca_i + K_pCa)
Component potassium_pump_current
  values: g_pK = 0.0146 nanoS per picoF
  i_p_K = g_pK * (V - E_K) / (1 + exp((25 - V) / 5.98))
Component calcium_dynamics
  values: Ca_i = 0.000106106 millimolar, Ca_o = 2 millimolar, Ca_SR = 3.56284 millimolar, Ca_ss = 0.000220921 millimolar, R_prime = 0.986743, k1_prime = 0.15 per millimolar2 per millisecond, k2_prime = 0.045 per millimolar per millisecond, k3 = 0.06 per millisecond, k4 = 0.005 per millisecond, EC = 1.5 millimolar, max_sr = 2.5, min_sr = 1, V_rel = 0.102 per millisecond, V_xfer = 0.0038 per millisecond, K_up = 0.00025 millimolar, V_leak = 0.00036 per millisecond, Vmax_up = 0.006375 millimolar per millisecond, Buf_c = 0.2 millimolar, K_buf_c = 0.001 millimolar, Buf_sr = 10 millimolar, K_buf_sr = 0.3 millimolar, Buf_ss = 0.4 millimolar, K_buf_ss = 0.00025 millimolar, V_sr = 0.001094 nanolitre, V_ss = 5.468e-05 nanolitre
  i_rel = V_rel * O * (Ca_SR - Ca_ss)
  i_up = Vmax_up / (1 + K_up^2 / Ca_i^2)
  i_leak = V_leak * (Ca_SR - Ca_i)
  i_xfer = V_xfer * (Ca_ss - Ca_i)
  O = k1 * Ca_ss^2 * R_prime / (k3 + k1 * Ca_ss^2)
  d(R_prime)/dtime = (-k2) * Ca_ss * R_prime + k4 * (1 - R_prime)
  k1 = k1_prime / kcasr
  k2 = k2_prime * kcasr
  kcasr = max_sr - (max_sr - min_sr) / (1 + (EC / Ca_SR)^2)
  Ca_i_bufc = 1 / (1 + Buf_c * K_buf_c / (Ca_i + K_buf_c)^2)
  Ca_sr_bufsr = 1 / (1 + Buf_sr * K_buf_sr / (Ca_SR + K_buf_sr)^2)
  Ca_ss_bufss = 1 / (1 + Buf_ss * K_buf_ss / (Ca_ss + K_buf_ss)^2)
  Ca_i_tot = Ca_i + Ca_i * Buf_c / (Ca_i + K_buf_c)
  Ca_ss_tot = Ca_ss + Ca_ss * Buf_ss / (Ca_ss + K_buf_ss)
  Ca_SR_tot = Ca_SR + Ca_SR * Buf_sr / (Ca_SR + K_buf_sr)
  d(Ca_i)/dtime = Ca_i_bufc * ((i_leak - i_up) * V_sr / V_c + i_xfer - (i_b_Ca + i_p_Ca - 2 * i_NaCa) * Cm / (2 * V_c * F))
  d(Ca_SR)/dtime = Ca_sr_bufsr * (i_up - (i_rel + i_leak))
  d(Ca_ss)/dtime = Ca_ss_bufss * ((-1) * i_CaL * Cm / (2 * V_ss * F) + i_rel * V_sr / V_ss - i_xfer * V_c / V_ss)
Component sodium_dynamics
  values: Na_i = 10.1208 millimolar, Na_o = 140 millimolar
  d(Na_i)/dtime = (-1) * (i_Na + i_b_Na + 3 * i_NaK + 3 * i_NaCa) / (V_c * F) * Cm
Component potassium_dynamics
  values: K_i = 120 millimolar, K_o = 5.4 millimolar
  d(K_i)/dtime = (-1) * (i_K1 + i_to + i_Kr + i_Ks + i_p_K + i_Stim - 2 * i_NaK) / (V_c * F) * Cm